Text mining of the figure suggests these Homo sapiens genes: AVP, ADH1A, ADH1B, ADH1C, ADH4, ADH5, ADH6, ADH7, ADHFE1, ABCD1, DECR1, KLK15, IDH1, IDH2, ATP8A2, PLA2G15, ACSS2, ACCS, APRT, MFAP1, CIT, DHDDS, KRT7, TAL1, SCLY, WDTC1, MDH2, SARDH, SDHB, SORD, SDS

Caption: Overview of the metabolic pathway for ethanol dissimilation in yeasts. Complete oxidation of 1 mol ethanol yields 2 mol CO2, 5 mol NAD(P)H, 1 mol QH2 (reduced quinone), and the net hydrolysis of 1 mol ATP. Based on the studies on S. cerevisiae (Pronk et al. 1994), hydrolysis of pyrophosphate (PPi) formed by ACS is not expected to contribute to energy conservation. In some non-Saccharomyces yeasts, NADPH generated by NADP+-dependent isoenzymes of ALD and IDH can also be oxidized by mitochondrial respiration (see e.g. Overkamp et al. 2002). Abbreviations: ADH—alcohol dehydrogenase; ALD—aldehyde dehydrogenase, ACS—acetyl-CoA synthase; CIT—citrate synthase; ACO—aconitase; IDH—isocitrate dehydrogenase; KDH—α-ketoglutarate dehydrogenase; SCL—succinyl-CoA ligase; SDH—succinate dehydrogenase; FUM—fumarase; and MDH—malate dehydrogenase
Paper: Specific growth rates and growth stoichiometries of Saccharomycotina yeasts on ethanol as sole carbon and energy substrate. Marieke Warmerdam, et al. FEMS Yeast Res. 2024;24(NA). PMC11657237, F1
Pathway figure: Metabolic pathway for ethanol dissimilation in yeasts
